BioModels MODEL1405070000: Dolan2014 - calcium homeostasis (SOCE)

Compartments: cytosol (size 6e-15); DTS (size 2.4e-16); IM (size 1.5e-11); PM (size 2.10113e-10); PRP (size 0.01); dummy (size 1)

Species
- Ins145P3_dummy: in cytosol; initial 2.74832e-08; fixed. (-IP3R_rxn_03+IP3R_rxn_04)/cytosol
- Orai_puncta: in PM; initial 7.32071e-12; fixed
- Ca_cyt: in cytosol; initial 2.61578e-08
- IP3Rn: in IM; initial 1.2658e-10
- IP3Ri1: in IM; initial 2.57764e-11
- IP3Ri2: in IM; initial 3.76049e-12
- IP3Ro: in IM; initial 4.13572e-11
- IP3Ra: in IM; initial 9.9328e-12
- IP3Rs: in IM; initial 1.52588e-13
- SERCA_E1: in IM; initial 1.26279e-09
- SERCA_E2: in IM; initial 1.26421e-09
- SERCA_E2P: in IM; initial 5.74897e-12
- SERCA_E1Ca2: in IM; initial 1.22776e-12
- SERCA_E1PCa2: in IM; initial 1.53454e-12
- SERCA_E2PCa2: in IM; initial 1.37935e-12
- Ca_dts: in DTS; initial 0.000338696
- Ca_ex: in PRP; initial 0.0012
- STIM1: in IM; initial 2.26025e-10
- STIM1_Ca_dts: in IM; initial 3.82769e-10
- STIM1_2: in IM; initial 1.31365e-12
- STIM_puncta: in IM; initial 1.31365e-12
- PMCA: in PM; initial 7.24968e-12
- CaM: in cytosol; initial 6.61877e-06
- Ca_PMCA: in PM; initial 3.41686e-14
- Ca2_CaM: in cytosol; initial 4.50078e-09
- Ca4_CaM: in cytosol; initial 3.27649e-10
- PMCA_Ca4_CaM: in PM; initial 4.75044e-17
- PMCA_Ca4_CaM_Ca: in PM; initial 1.55327e-17
- PMCA_CaM: in PM; initial 1.41277e-14
- TG: in cytosol; initial 1. TG acts to inhibit SERCA_E2; not used in publication
- E2_TG: in cytosol; initial 1
- E2i_TG: in cytosol; initial 1

Reactions
1. SERCA_Rxn1: SERCA_E2 => SERCA_E1
   modifiers: SERCA_E2, SERCA_E1
   rate = switchSERCA * IM * k_SERCA_1f * SERCA_E2 - switchSERCA * IM * k_SERCA_1r * SERCA_E1
2. SERCA_Rxn2: 2 Ca_cyt + SERCA_E1 => SERCA_E1Ca2
   modifiers: SERCA_E1, Ca_cyt, SERCA_E1Ca2
   rate = switchSERCA * cytosol * k_SERCA_2f * IM / cytosol * SERCA_E1 * Ca_cyt * Ca_cyt - switchSERCA * IM * k_SERCA_2r * SERCA_E1Ca2
3. SERCA_Rxn3: SERCA_E1Ca2 => SERCA_E1PCa2
   modifiers: SERCA_E1Ca2, SERCA_E1PCa2
   rate = switchSERCA * IM * k_SERCA_3f * SERCA_E1Ca2 - switchSERCA * IM * k_SERCA_3r * SERCA_E1PCa2
4. SERCA_Rxn4: SERCA_E1PCa2 => SERCA_E2PCa2
   modifiers: SERCA_E1PCa2, SERCA_E2PCa2
   rate = switchSERCA * IM * k_SERCA_4f * SERCA_E1PCa2 - switchSERCA * IM * k_SERCA_4r * SERCA_E2PCa2
5. SERCA_Rxn5: SERCA_E2PCa2 => SERCA_E2P + 2 Ca_dts
   modifiers: SERCA_E2PCa2, SERCA_E2P, Ca_dts
   rate = switchSERCA * IM * k_SERCA_5f * SERCA_E2PCa2 - switchSERCA * DTS * k_SERCA_5r * IM / DTS * SERCA_E2P * Ca_dts * Ca_dts
6. SERCA_Rxn6: SERCA_E2P => SERCA_E2
   modifiers: SERCA_E2P, SERCA_E2
   rate = switchSERCA * IM * k_SERCA_6f * SERCA_E2P - switchSERCA * IM * k_SERCA_6r * SERCA_E2
7. TG_binding: SERCA_E2 + TG <=> E2_TG
   modifiers: TG, SERCA_E2, E2_TG
   rate = switchTG * cytosol * (k_TG_1f * IM / cytosol * TG * SERCA_E2 - k_TG_1r * IM / cytosol * E2_TG)
   TG inhibition rxns
8. SERCA_inhibition: E2_TG <=> E2i_TG
   modifiers: E2_TG, E2i_TG
   rate = switchTG * cytosol * (k_TG_2f * IM / cytosol * E2_TG - k_TG_2r * IM / cytosol * E2i_TG)
9. IP3R_rxn_01: Ca_cyt + IP3Rn => IP3Ri1
   modifiers: IP3Rn, Ca_cyt
   rate = switchIP3R * cytosol * IM / cytosol * IP3Rn * (k_IP3R_k1 * k_IP3R_L1 + k_IP3R_l2) * Ca_cyt / (k_IP3R_L1 + Ca_cyt * (1 + k_IP3R_L1 / k_IP3R_L3))
10. IP3R_rxn_02: IP3Ri1 => Ca_cyt + IP3Rn
   modifier: IP3Ri1
   rate = switchIP3R * IM * IP3Ri1 * (k_IP3R_k1b + k_IP3R_l2b)
11. IP3R_rxn_03: IP3Rn => IP3Ro
   modifiers: Ca_cyt, IP3Rn
   rate = switchIP3R * cytosol * IM / cytosol * IP3Rn * Ins145P3 * (k_IP3R_k2 * k_IP3R_L3 + k_IP3R_l4 * Ca_cyt) / (k_IP3R_L3 + Ca_cyt * (1 + k_IP3R_L3 / k_IP3R_L1))
12. IP3R_rxn_04: IP3Ro => IP3Rn
   modifiers: Ca_cyt (raises the rate), IP3Ro
   rate = switchIP3R * cytosol * IM / cytosol * IP3Ro * (k_IP3R_k2b + k_IP3R_l4b * Ca_cyt) / (1 + Ca_cyt / k_IP3R_L5)
13. IP3R_rxn_05: Ca_cyt + IP3Ro => IP3Ra
   modifiers: IP3Ro, Ca_cyt
   rate = switchIP3R * cytosol * IM / cytosol * IP3Ro * (k_IP3R_k4 * k_IP3R_L5 + k_IP3R_l6) * Ca_cyt / (k_IP3R_L5 + Ca_cyt)
14. IP3R_rxn_06: IP3Ra => Ca_cyt + IP3Ro
   modifiers: IP3Ra, Ca_cyt
   rate = switchIP3R * cytosol * IM / cytosol * IP3Ra * k_IP3R_L1 * (k_IP3R_k4b + k_IP3R_l6b) / (k_IP3R_L1 + Ca_cyt)
15. IP3R_rxn_07: Ca_cyt + IP3Ra => IP3Ri2
   modifiers: IP3Ra, Ca_cyt
   rate = switchIP3R * cytosol * IM / cytosol * IP3Ra * (k_IP3R_k1 * k_IP3R_L1 + k_IP3R_l2) * Ca_cyt / (k_IP3R_L1 + Ca_cyt)
16. IP3R_rxn_08: IP3Ri2 => Ca_cyt + IP3Ra
   modifier: IP3Ri2
   rate = switchIP3R * IM * IP3Ri2 * (k_IP3R_k1b + k_IP3R_l2b)
17. IP3R_rxn_09: IP3Ro => IP3Rs
   modifiers: Ca_cyt (lowers the rate), IP3Ro
   rate = switchIP3R * cytosol * IM / cytosol * IP3Ro * k_IP3R_k3 * k_IP3R_L5 / (k_IP3R_L5 + Ca_cyt)
   possible error in Sneyd paper, units don't work out
18. IP3R_rxn_10: IP3Rs => IP3Ro
   modifier: IP3Rs
   rate = switchIP3R * IM * k_IP3R_k3b * IP3Rs
19. STIM1_binding_Ca_dts: 2 Ca_dts + STIM1 <=> STIM1_Ca_dts
   modifiers: STIM1, Ca_dts, STIM1_Ca_dts
   rate = switchSOCE * DTS * (k_on_STIM1_Ca_dts * IM / DTS * STIM1 * Ca_dts - k_off_STIM1_Ca_dts * IM / DTS * STIM1_Ca_dts)
20. STIM1_dimerization: 2 STIM1 <=> STIM1_2
   modifiers: STIM1, STIM1_2
   rate = switchSOCE * IM * (k_on_STIM1_STIM1 * STIM1 * STIM1 - k_off_STIM1_STIM1 * STIM1_2)
21. STIM_puncta_entry: STIM1_2 <=> STIM_puncta
   modifiers: STIM1_2, STIM_puncta
   rate = switchSOCE * IM * (k_in * STIM1_2 - k_out * STIM_puncta)
22. PMCA_rxn4: Ca_cyt + PMCA <=> Ca_PMCA
   modifiers: PMCA, Ca_cyt, Ca_PMCA
   rate = switchPMCA * cytosol * (k_PMCA_4f * PM / cytosol * PMCA * Ca_cyt - k_PMCA_4r * PM / cytosol * Ca_PMCA)
23. PMCA_rxn5: Ca_PMCA => Ca_ex + PMCA
   modifier: Ca_PMCA
   rate = switchPMCA * PRP * k_PMCA_5f * PM / PRP * Ca_PMCA
24. PMCA_rxn6: 2 Ca_cyt + CaM <=> Ca2_CaM
   modifiers: CaM, Ca_cyt, Ca2_CaM
   rate = switchPMCA * cytosol * (k_PMCA_6f * CaM * Ca_cyt * Ca_cyt - k_PMCA_6r * Ca2_CaM)
25. PMCA_rxn7: 2 Ca_cyt + Ca2_CaM <=> Ca4_CaM
   modifiers: Ca2_CaM, Ca_cyt, Ca4_CaM
   rate = switchPMCA * cytosol * (k_PMCA_7f * Ca2_CaM * Ca_cyt * Ca_cyt - k_PMCA_7r * Ca4_CaM)
26. PMCA_rxn8: PMCA + Ca4_CaM <=> PMCA_Ca4_CaM
   modifiers: Ca4_CaM, PMCA, PMCA_Ca4_CaM
   rate = switchPMCA * cytosol * (k_PMCA_8f * Ca4_CaM * PM / cytosol * PMCA - k_PMCA_8r * PM / cytosol * PMCA_Ca4_CaM)
27. PMCA_rxn9: Ca_cyt + PMCA_Ca4_CaM <=> PMCA_Ca4_CaM_Ca
   modifiers: PMCA_Ca4_CaM, Ca_cyt, PMCA_Ca4_CaM_Ca
   rate = switchPMCA * cytosol * (k_PMCA_9f * PM / cytosol * PMCA_Ca4_CaM * Ca_cyt - k_PMCA_9r * PM / cytosol * PMCA_Ca4_CaM_Ca)
28. PMCA_rxn10: PMCA_Ca4_CaM_Ca => Ca_ex + PMCA_Ca4_CaM
   modifier: PMCA_Ca4_CaM_Ca
   rate = switchPMCA * PRP * k_PMCA_10f * PM / PRP * PMCA_Ca4_CaM_Ca
29. PMCA_rxn11: PMCA_Ca4_CaM <=> 4 Ca_cyt + PMCA_CaM
   modifiers: PMCA_Ca4_CaM, PMCA_CaM, Ca_cyt
   rate = switchPMCA * cytosol * (k_PMCA_11f * PM / cytosol * PMCA_Ca4_CaM - k_PMCA_11r * PM / cytosol * PMCA_CaM * Ca_cyt^4)
30. PMCA_rxn12: PMCA_CaM => PMCA + CaM
   modifier: PMCA_CaM
   rate = switchPMCA * cytosol * k_PMCA_12f * PM / cytosol * PMCA_CaM
31. IM_leak: Ca_dts => Ca_cyt
   modifiers: Ca_dts, Ca_cyt
   rate = switchIMleak * DTS * k_leak_im * (Ca_dts - Ca_cyt)
   k_leak_im*(Ca_dts-Ca_cyt) %mol/s
32. Calcium_Release: Ca_dts => Ca_cyt
   modifiers: IP3Ra (raises the rate), IP3Ri1 (lowers the rate), IP3Ri2 (lowers the rate), IP3Rn (lowers the rate), IP3Ro (raises the rate), IP3Rs (lowers the rate)
   rate = switchIP3R * G_IP3R * IP3R_open * (V_IM - psi_IM) * Ampere / 2
   mol Ca/s
33. Calcium_Entry: Ca_cyt => Ca_ex
   rate = switchSOCE * G_CRAC * CRAC_open * (V_PM - psi_PM) * 1 / (2 * F)
   mol Ca/s
34. PM_leak: Ca_ex => Ca_cyt
   rate = switchPMleak * PM * G_PM * psi_PM / (F * 2)
   /(F*2) don't need Ampere here bc there's no mol of channels to be converted to number of channels

Rules and equations
- d(V_PM)/dt = 1 / C * e_charge * Avogadro * (-2) * (-Calcium_Entry - PM_leak + PMCA_rxn10 + PMCA_rxn5)
- d(V_IM)/dt = 1 / C * e_charge * Avogadro * 2 * (-Calcium_Release + 2 * SERCA_Rxn2 - IM_leak + IP3R_rxn_07 - IP3R_rxn_08 + IP3R_rxn_01 - IP3R_rxn_02)
- d(Ins145P3_dummy)/dt = 0
- d(Orai_puncta)/dt = 0
- switchDeg = {1 if time >= start; otherwise 0}
- Ins145P3 = switchDeg * IP30 * (2.5 * Fa * (time - start)^0.6 * exp((-Fb) * (time - start)) + 2.5 * Fc * (time - start) / (time - start + 1)) + IP30
- Ca_total = Avogadro * (cytosol * (Ca_cyt + 2 * Ca2_CaM + 4 * Ca4_CaM) + IM * (IP3Ri1 + 2 * IP3Ri2 + IP3Ra + 2 * SERCA_E1Ca2 + 2 * SERCA_E1PCa2 + 2 * SERCA_E2PCa2 + STIM1_Ca_dts) + PM * (4 * PMCA_Ca4_CaM + 5 * PMCA_Ca4_CaM_Ca + Ca_PMCA) + DTS * Ca_dts + PRP * Ca_ex)
- IP3_total = Avogadro * (cytosol * Ins145P3 + IM * (IP3Ro + IP3Ra + IP3Ri2 + IP3Rs))
- IP3R_total = Avogadro * IM * (IP3Rn + IP3Ri1 + IP3Ro + IP3Ra + IP3Ri2 + IP3Rs)
- SERCA_total = Avogadro * IM * (SERCA_E1 + SERCA_E1Ca2 + SERCA_E1PCa2 + SERCA_E2PCa2 + SERCA_E2P + SERCA_E2)
- Orai_total = Avogadro * PM * Orai_puncta
- STIM1_total = Avogadro * IM * (STIM1 + STIM1_Ca_dts + 2 * STIM1_2 + 2 * STIM_puncta)
- CaM_total = Avogadro * (cytosol * (CaM + Ca2_CaM + Ca4_CaM) + PM * (PMCA_Ca4_CaM + PMCA_Ca4_CaM_Ca + PMCA_CaM))
- PMCA_total = Avogadro * PM * (PMCA + PMCA_Ca4_CaM + PMCA_Ca4_CaM_Ca + PMCA_CaM + Ca_PMCA)
- TG_total = Avogadro * (cytosol * TG + IM * (E2_TG + E2i_TG))
- total_mass = Ca_total + IP3_total + IP3R_total + SERCA_total + STIM1_total + Orai_total + CaM_total + PMCA_total + TG_total
- theta_puncta = alpha * Ca_cyt^n_p / (KM_p^n_p + Ca_cyt^n_p) + beta
- Orai_puncta_total = Orai_total * 0.01
- STIM2au = STIM_puncta * Avogadro * IM * 2 * theta_puncta
- Sfree = 0.001
- R = STIM2au / (Orai_puncta_total / 4)
- Denom = 1 + L + 4 * K_a * Sfree + 4 * L * f * Sfree + 6 * a * K_a^2 * Sfree^2 + 6 * a * L * f^2 * Sfree^2 + 4 * a^3 * K_a^3 * Sfree^3 + 4 * a^3 * L * f^3 * Sfree^3 + a^6 * K_a^4 * Sfree^4 + a^6 * L * f^4 * Sfree^4
- o = L * Orai_puncta_total / Denom / 4
- os = 4 * L * f * Sfree * Orai_puncta_total / Denom / 4
- os2 = 6 * a * L * f^2 * Sfree^2 * Orai_puncta_total / Denom / 4
- os3 = 4 * a^3 * L * f^3 * Sfree^3 * Orai_puncta_total / Denom / 4
- os4 = a^6 * L * f^4 * Sfree^4 * Orai_puncta_total / Denom / 4
- Orai_free = o + Orai_puncta_total / Denom / 4
- pIP3Ro = IM * Avogadro * IP3Ro / IP3R_total
- pIP3Ra = IM * Avogadro * IP3Ra / IP3R_total
- P_IP3R = (0.9 * pIP3Ra + 0.1 * pIP3Ro) * (0.9 * pIP3Ra + 0.1 * pIP3Ro) * (0.9 * pIP3Ra + 0.1 * pIP3Ro) * (0.9 * pIP3Ra + 0.1 * pIP3Ro)
- IP3R_open = P_IP3R * IP3R_total / Avogadro / 4
- psi_IM = 0.01348 * ln(Ca_cyt / Ca_dts)
- psi_PM = 0.01348 * ln(Ca_ex / Ca_cyt)
- k_on_STIM1_Ca_dts = k_off_STIM1_Ca_dts / K_d
- CRAC_open = os + os2 + os3 + os4
- G_CRAC = {0 if V_PM >= psi_PM; otherwise 2e-14}

Parameters
k_IP3R_k1 = 640000; k_IP3R_k1b = 0.04; k_IP3R_k2 = 3.74e+07; k_IP3R_k2b = 1.4; k_IP3R_k3 = 0.11; k_IP3R_k3b = 29.8; k_IP3R_k4 = 4e+06; k_IP3R_k4b = 0.54; k_IP3R_L1 = 1.2e-07; k_IP3R_L3 = 2.5e-08; k_IP3R_L5 = 5.47e-05; k_IP3R_l2 = 1.7
k_IP3R_l4 = 1.7e+06; k_IP3R_l6 = 4707; k_IP3R_l2b = 0.8; k_IP3R_l4b = 2.5e+06; k_IP3R_l6b = 11.4; k_SERCA_1f = 600; k_SERCA_1r = 600; k_SERCA_2f = 1e+15; k_SERCA_2r = 10; k_SERCA_3f = 700; k_SERCA_3r = 5; k_SERCA_4f = 600
k_SERCA_4r = 50; k_SERCA_5f = 1000; k_SERCA_5r = 8e+08; k_SERCA_6f = 500; k_SERCA_6r = 1.6; G_IP3R = 1e-11; G_PM = 7e-11; F = 96485.3; e_charge = 1.602e-19; Ampere = 6.24e+18; Avogadro = 6.02e+23; k_off_STIM1_Ca_dts = 6666
k_on_STIM1_STIM1 = 9e+08; k_off_STIM1_STIM1 = 35; k_on_STIM1_2_Orai1 = 845800; k_off_STIM1_2_Orai1 = 15.259; k_in = 8000; k_out = 8000; P_crac = 0.8; k_leak_im = 0.000208; K_d = 0.0002; k_PMCA_4f = 1e+07; k_PMCA_4r = 50; k_PMCA_5f = 5.5
k_PMCA_6f = 2.669e+12; k_PMCA_6r = 2.682; k_PMCA_7f = 1.704e+14; k_PMCA_7r = 1.551; k_PMCA_8f = 200000; k_PMCA_8r = 0.0008; k_PMCA_9f = 5e+08; k_PMCA_9r = 10; k_PMCA_10f = 30; k_PMCA_11f = 10; k_PMCA_11r = 7.332e+20; k_PMCA_12f = 0.033
C = 0.02; k_TG_1f = 5e+09; k_TG_1r = 55; k_TG_2f = 25; k_TG_2r = 0.005; f = 1420; L = 0.0001; K_a = 100; a = 0.5; KM_p = 1.96962e-07; alpha = 0.2; beta = 0.01
n_p = 1.90337; switchPMCA = 1; switchSOCE = 1; switchIMleak = 1; switchPMleak = 1; switchIP3R = 1; switchSERCA = 1; switchTG = 0; IP30 = 2.74832e-08; Fa = 1.75; Fb = 0.08; Fc = 0.4
start = 10; V_PM = -0.06; V_IM = -0.06076